FGF13: pathway-derived functional interactions
Reactome functional interaction network. Organism: Homo sapiens.

- FGF13 acts on [activation] CALM3, SCN1B, SCN5A.
- FGF13 acts on [catalysis] FGFR1, FGFR2, FGFR3, FGFR4.
- FGF13 acts on and is inhibited (-) by [activation, inhibition] CAMK2A, CAMK2B, CAMK2D, CAMK2G.
- FGF13 is acted on by [expression control] AR, EGR1, HOXB7.
- FGF13 is functionally linked, without direction, to [same reaction] RANGRF.